Metabolism of BYZX in Human Liver Microsomes and Cytosol: Identification of the Metabolites and Metabolic Pathways of BYZX
Metabolism of BYZX in Human Liver Microsomes and Cytosol: Identification of the Metabolites and Metabolic Pathways of BYZX. Lushan Yu, et al. PLoS One. 2013;8(3):e59882. PMC3612106, F7

. The metabolic pathway of BYZX in HLMs and human liver cytosol.

Candidate Homo sapiens genes, from OCR of the figure and alias matching: IGKV2-38, CYP3A4, CYP2C8
